Menaquinone biosynthesis in Bacillus anthracis

Class: Quinol/quinone metabolism

Member: 2-succinyl-5-enolpyruvyl-6-hydroxy-3-cyclohexene-1-carboxylate synthase, gene menD (BA_5111), UniProt Q81K94, EC 2.2.1.9
  isochorismate + 2-oxoglutarate + H(+) = 5-enolpyruvoyl-6-hydroxy-2-succinyl-cyclohex-3-ene-1-carboxylate + CO2 [RHEA:25593]
  Cofactors: Mg(2+), Mn(2+), thiamine diphosphate
  Function: Catalyzes the thiamine diphosphate-dependent decarboxylation of 2-oxoglutarate and the subsequent addition of the resulting succinic semialdehyde-thiamine pyrophosphate anion to isochorismate to yield 2-succinyl-5-enolpyruvyl-6-hydroxy-3-cyclohexene-1-carboxylate (SEPHCHC).
  Evidence for the pathway: by sequence model
Member: 2-succinylbenzoate--CoA ligase, gene menE (BA_5108), UniProt Q81K97, EC 6.2.1.26
  2-succinylbenzoate + ATP + CoA = 2-succinylbenzoyl-CoA + AMP + diphosphate [RHEA:17009]
  Function: Converts 2-succinylbenzoate (OSB) to 2-succinylbenzoyl-CoA (OSB-CoA).
  Evidence for the pathway: by sequence model

Sub-pathway: menaquinol from 1,4-dihydroxy-2-naphthoate
Step 2 of 2: Demethylmenaquinone methyltransferase, gene menG (BA_1534), UniProt Q81SW0, EC 2.1.1.163
  a 2-demethylmenaquinol + S-adenosyl-L-methionine = a menaquinol + S-adenosyl-L-homocysteine + H(+) [RHEA:42640]
  Evidence for the pathway: by sequence model
